Pathway: propanoyl-CoA degradation
Organism: Mycobacterium tuberculosis (strain ATCC 25618 / H37Rv)

Class: Metabolic intermediate metabolism

Sub-pathway: succinyl-CoA from propanoyl-CoA
Step 3 of 3: Probable methylmalonyl-CoA mutase small subunit, gene mutA (Rv1492), UniProt P9WJK7, EC 5.4.99.2
  (R)-methylmalonyl-CoA = succinyl-CoA [RHEA:22888]
  Cofactors: adenosylcob(III)alamin
